Asgr1
Organism: Mus musculus
Protein name: Asialoglycoprotein receptor 1

Receptors in cell-cell communication lists:
1. Ldlr (Low-density lipoprotein receptor): listed by ConnectomeDB2025; inferred from the human pair; PMID 34508778